Regulator: hsa-miR-150-3p
Type: microRNA
Organism: Homo sapiens
Identifier: URS00005EAAAD_9606

Targets:
hsa-miR-150-3p (microRNA) represses the expression of CXCR4 by post transcriptional regulation. PMID 26622579